Organism: Dinoroseobacter shibae (strain DSM 16493 / NCIMB 14021 / DFL 12)

Member: L-rhamnose mutarotase, gene rhaM (Dshi_2430), UniProt A8LS71, EC 5.1.3.32
  alpha-L-rhamnose = beta-L-rhamnose [RHEA:25584]
  Location: Cytoplasm
  Function: Involved in the anomeric conversion of L-rhamnose.
  Evidence for the pathway: by sequence model

Pathway: L-rhamnose metabolism (carbohydrate metabolism) in Dinoroseobacter shibae (strain DSM 16493 / NCIMB 14021 / DFL 12).
